MNXR142842: 2 Hydroxybutyrate exchange

Reaction: 2-hydroxybutanoate [side 1] = 2-hydroxybutanoate [side 2]
Mass and charge balanced. Transport between compartments.
Compounds:
- 2-hydroxybutanoate (MNXM1363880; chebi:64552), C4H7O3, charge -1, SMILES CCC(O)C(=O)[O-]

The same reaction in each source database:
- BiGG EX_2hb_e (2 Hydroxybutyrate exchange): 2 Hydroxybutyrate C4H7O3 [model boundary] = 2 Hydroxybutyrate C4H7O3 [extracellular]
- SABIO-RK 12477: 2-Hydroxybutyrate [inside] <=> 2-Hydroxybutyrate [outside]
